Organism: Shewanella pealeana (strain ATCC 700345 / ANG-SQ1)

Sub-pathway: glycine from L-serine
Step 1 of 1: Serine hydroxymethyltransferase, gene glyA (Spea_1160), UniProt A8H1Q0, EC 2.1.2.1
  (6R)-5,10-methylene-5,6,7,8-tetrahydrofolate + glycine + H2O = (6S)-5,6,7,8-tetrahydrofolate + L-serine [RHEA:15481]
  Cofactors: pyridoxal 5'-phosphate
  Location: Cytoplasm
  Function: Catalyzes the reversible interconversion of serine and glycine with tetrahydrofolate (THF) serving as the one-carbon carrier. This reaction serves as the major source of one-carbon groups required for the biosynthesis of purines, thymidylate, methionine, and other important biomolecules. Also exhibits THF-independent aldolase activity toward beta-hydroxyamino acids, producing glycine and aldehydes, via a retro-aldol mechanism.
  Evidence for the pathway: by sequence model

Pathway: glycine biosynthesis (amino-acid biosynthesis) in Shewanella pealeana (strain ATCC 700345 / ANG-SQ1).
